# Autumnolide
KEGG compound C09346

[Properties]
  Formula: C15H20O5
  Exact mass: 280.1311
  Mol weight: 280.32

[Classification]
  Phytochemical compounds > Terpenoids > Sesquiterpenoids (C15) > Pseudoguaianolide

[Cross-references]
  CAS: 20505-32-2
  PubChem: 11537
  KNApSAcK: C00003223
  NIKKAJI: J16.288D
